MNXR194924: glycerone kinase

Reaction: Methylglyoxal phosphate (MNXM1133034) + ADP (MNXM40333) = methylglyoxal (MNXM310) + ATP (MNXM3)
Not balanced or not checked.
Compounds:
- Methylglyoxal phosphate (MNXM1133034; sabiorkM:31606), C3HO6P, charge 0, SMILES O=C1OP2(=O)OC(O2)C1=O
- ADP (MNXM40333; chebi:456216), C10H12N5O10P2, charge -3, SMILES NC1=NC=NC2=C1N=CN2[C@@H]1O[C@H](COP(=O)([O-])OP(=O)([O-])[O-])[C@@H](O)[C@H]1O
- methylglyoxal (MNXM310; chebi:17158), C3H4O2, charge 0, SMILES CC(=O)C=O
- ATP (MNXM3; chebi:30616), C10H12N5O13P3, charge -4, SMILES NC1=NC=NC2=C1N=CN2[C@@H]1O[C@H](COP(=O)([O-])OP(=O)([O-])OP(=O)([O-])[O-])[C@@H](O)[C@H]1O
EC numbers: 2.7.1.29 (glycerone kinase)

The same reaction in each source database:
- SABIO-RK 15485: ATP + Methylglyoxal = ADP + Methylglyoxal phosphate
